Pathway: mycolic acid biosynthesis
Organism: Mycobacterium ulcerans (strain Agy99)

Class: Lipid metabolism

Member: Mycobacterial beta-ketoacyl-[acyl-carrier-protein] synthase III, gene fabH (MUL_0632), UniProt A0PLS8, EC 2.3.1.301
  dodecanoyl-CoA + malonyl-[ACP] + H(+) => 3-oxotetradecanoyl-[ACP] + CO2 + CoA [RHEA:43640]
  Location: Cytoplasm
  Evidence for the pathway: by sequence model
